Ortholog: N,N'-diacetyllegionaminate synthase
KEGG ortholog K18430
Symbol: legI, neuB2
EC: 2.5.1.101

Reactions catalysed
* 2,4-Diacetamido-2,4,6-trideoxy-D-mannopyranose + Phosphoenolpyruvate + H2O <=> N,N'-Diacetyllegionaminate + Orthophosphate (R10304)

Pathways
* O-Antigen nucleotide sugar biosynthesis (map00541)
* Metabolic pathways (map01100)
* Biosynthesis of nucleotide sugars (map01250)

Modules
* CMP-Leg5Ac7Ac biosynthesis, UDP-BacNAc4NAc => CMP-Leg5Ac7Ac (M01011)

Functional classification
* Enzymes > 2. Transferases > 2.5  Transferring alkyl or aryl groups, other than methyl groups > 2.5.1  Transferring alkyl or aryl groups, other than methyl groups (only sub-subclass identified to date) > 2.5.1.101  N,N'-diacetyllegionaminate synthase

Cross-references
* COG: COG2089

References
* Schoenhofen IC et al. The CMP-legionaminic acid pathway in Campylobacter: biosynthesis involving novel GDP-linked precursors. Glycobiology 19:715-25 (2009) doi:10.1093/glycob/cwp039
* Glaze PA et al. Biosynthesis of CMP-N,N'-diacetyllegionaminic acid from UDP-N,N'-diacetylbacillosamine in Legionella pneumophila. Biochemistry 47:3272-82 (2008) doi:10.1021/bi702364s
